A compound

[Properties]
Formula: C15H23N5O11P2
Exact mass: 511.0869
Mol weight: 511.32

[Reactions]
Isopentenyladenosine-5'-diphosphate + [Reduced NADPH---hemoprotein reductase] + Oxygen <=> this compound + [Oxidized NADPH---hemoprotein reductase] + H2O (R08054)
trans-Zeatin riboside triphosphate + H2O <=> this compound + Orthophosphate (R08063)
this compound + H2O <=> trans-Zeatin riboside monophosphate + Orthophosphate (R08064)

[Pathways]
Zeatin biosynthesis (map00908)
Biosynthesis of secondary metabolites (map01110)

This compound is trans-Zeatin riboside diphosphate.
KEGG compound C16429

[Cross-references]
PubChem: 47205726
ChEBI: 71875
NIKKAJI: J1.923.855E
